Reaction: phenyl sulfate [side 1] + phenol [side 2] = phenyl sulfate [side 2] + phenol [side 1]
Mass and charge balanced. Transport between compartments.

The same reaction in each source database:
- KEGG: Aryl sulfate [inside] + Phenol [outside] <=> Phenol [inside] + Aryl sulfate [outside]

Names: arylsulfate:phenol sulfotransferase; aryl-sulfate sulfotransferase
EC numbers: 2.8.2.22 (aryl-sulfate sulfotransferase)
Source identifiers: KEGG R02996#2
MetaNetX MNXR107878
